4,4'-diapolycopene-4-al (cpd33915) in ModelSEED biochemistry

formula C30H38O, charge 0, mass 414.63; SMILES CC(C)=C/C=C/C(C)=C/C=C/C(C)=C/C=C/C=C(C)/C=C/C=C(C)/C=C/C=C(\C)C=O; InChIKey WJIRXBXHLMIPEE-FXMPDBABSA-N

Synonyms: (2E,4E,6E,8E,10E,12E,14E,16E,18E,20E)-2,6,10,15,19,23-hexamethyltetracosa-2,4,6,8,10,12,14,16,18,20,22-undecaenal; all-trans-4,4'-diapolycopen-4-al

MetaCyc CPD-20451; ChEBI 138599

Formed in:
- 4,4-dihydroxy-4,4'-diapolycopene <=> H2O + 4,4'-diapolycopene-4-al (rxn42303)
- 2 O2 + 4,4'-Diapolycopene + 2 Donor-H2 <=> 3 H2O + 2 Acceptor + 4,4'-diapolycopene-4-al (rxn44110, EC 1.14.99.44)
Consumed in:
- H2O + Acceptor + 4,4'-diapolycopene-4-al <=> H+ + Donor-H2 + 4,4'-diapolycopene-4-oate (rxn42139, EC 1.2.99.10)
- O2 + Donor-H2 + 4,4'-diapolycopene-4-al <=> H2O + Acceptor + 4'-hydroxy-4,4'-diapolycopen-4-al (rxn43725)
- 2 O2 + 2 Donor-H2 + 4,4'-diapolycopene-4-al <=> 3 H2O + 4,4'-Diapolycopenedial + 2 Acceptor (rxn48126)
- H2O + Sulfur-Acceptors + 4,4'-diapolycopene-4-al <=> 3 H+ + Donor-H2 + 4,4'-diapolycopene-4-oate (rxn51969)